RHEA:40463: 1',3'-bis[1,2-di-(9Z-octadecenoyl)-sn-glycero-3-phospho]-glycerol + H2O = 1'-[1,2-di-(9Z-octadecenoyl)-sn-glycero-3-phospho]-3'-[1-(9Z-octadecenoyl)-sn-glycero-3-phospho]-glycerol + (9Z)-octadecenoate + H(+)

Left side:
- 1',3'-bis[1,2-di-(9Z-octadecenoyl)-sn-glycero-3-phospho]-glycerol [tetraoleoyl cardiolipin(2−)]: CHEBI:77253; formula C81H148O17P2, charge -2; SMILES CCCCCCCC/C=C\CCCCCCCC(=O)OC[C@H](COP(=O)([O-])OCC(O)COP(=O)([O-])OC[C@@H](COC(=O)CCCCCCC/C=C\CCCCCCCC)OC(=O)CCCCCCC/C=C\CCCCCCCC)OC(=O)CCCCCCC/C=C\CCCCCCCC
- H2O [water]: CHEBI:15377; formula H2O, charge 0; SMILES O
Right side:
- 1'-[1,2-di-(9Z-octadecenoyl)-sn-glycero-3-phospho]-3'-[1-(9Z-octadecenoyl)-sn-glycero-3-phospho]-glycerol [trioleoyl 2-monolysocardiolipin(2−)]: CHEBI:77259; formula C63H116O16P2, charge -2; SMILES CCCCCCCC/C=C\CCCCCCCC(=O)OC[C@@H](O)COP(=O)([O-])OCC(O)COP(=O)([O-])OC[C@@H](COC(=O)CCCCCCC/C=C\CCCCCCCC)OC(=O)CCCCCCC/C=C\CCCCCCCC
- (9Z)-octadecenoate [oleate]: CHEBI:30823; formula C18H33O2, charge -1; SMILES CCCCCCCC/C=C\CCCCCCCC(=O)[O-]
- H(+) [hydron]: CHEBI:15378; formula H, charge 1; SMILES [H+]
Reaction SMILES (left to right): CCCCCCCC/C=C\CCCCCCCC(=O)OC[C@H](COP(=O)([O-])OCC(O)COP(=O)([O-])OC[C@@H](COC(=O)CCCCCCC/C=C\CCCCCCCC)OC(=O)CCCCCCC/C=C\CCCCCCCC)OC(=O)CCCCCCC/C=C\CCCCCCCC.[H]O[H]>>CCCCCCCC/C=C\CCCCCCCC(=O)OC[C@@H](O)COP(=O)([O-])OCC(O)COP(=O)([O-])OC[C@@H](COC(=O)CCCCCCC/C=C\CCCCCCCC)OC(=O)CCCCCCC/C=C\CCCCCCCC.CCCCCCCC/C=C\CCCCCCCC(=O)[O-].[H+]
Status: approved, chemically balanced.
Specific form of: a cardiolipin + H2O = 1'-[1,2-diacyl-sn-glycero-3-phospho],3'-[1-acyl-sn-glycero-3-phospho]-glycerol + a fatty acid + H(+) (RHEA:32935)

Enzymes curated in Swiss-Prot (7 proteins, 4 organisms):
- Homo sapiens (Human): PLA2G6, 85/88 kDa calcium-independent phospholipase A2 (O60733; physiological direction left-to-right; experimental; PMID:23533611); PLA2G5, Phospholipase A2 group V (P39877; physiological direction left-to-right; experimental; PMID:23533611)
- Cricetulus griseus (Chinese hamster) (Cricetulus barabensis griseus): PLA2G6, 85/88 kDa calcium-independent phospholipase A2 (A0A3L7I2I8; physiological direction left-to-right; by similarity)
- Mus musculus (Mouse): Pla2g5, Phospholipase A2 group V (P97391; physiological direction left-to-right; by similarity); Pla2g6, 85/88 kDa calcium-independent phospholipase A2 (P97819; physiological direction left-to-right; by similarity)
- Rattus norvegicus (Rat): Pla2g5, Phospholipase A2 group V (P51433; physiological direction left-to-right; by similarity); Pla2g6, 85/88 kDa calcium-independent phospholipase A2 (P97570; physiological direction left-to-right; by similarity)

Literature: PMID:23533611
